MNXR167330: reaction in the MetaNetX namespace

Reaction: a 1-acyl-sn-glycero-3-phosphocholine + (9Z,12Z)-octadecadienoyl-CoA = 1-acyl-2-(9Z,12Z)-octadecadienoyl-sn-glycero-3-phosphocholine + CoA
Not balanced or not checked.

The same reaction in each source database:
- Rhea 37563: (9Z,12Z)-octadecadienoyl-CoA + a 1-acyl-sn-glycero-3-phosphocholine = 1-acyl-2-(9Z,12Z)-octadecadienoyl-sn-glycero-3-phosphocholine + CoA
